MRX14 (SGD:S000002522)
GO-CAM causal activity model. Organism: Saccharomyces cerevisiae S288C.

Annotated activities:
- MRX14 acts in mitochondrial translation [sequence alignment: PMID 12392552]
- MRX14 has structural constituent of ribosome [sequence alignment: PMID 12392552]
Other statements:
- MRX14 (located in cytoplasm) [high throughput direct assay: PMID 22842922]
- MRX14 (located in mitochondrion) [high throughput direct assay: PMID 24769239]
- MRX14 (located in nucleus) [high throughput direct assay: PMID 22842922]
- MRX14 (part of mitochondrial large ribosomal subunit) [sequence alignment: PMID 12392552]